Organism: Homo sapiens
Category: Metabolite Pathway / Metabolic

## Description
Zinc gluconate is a drug that is not metabolized by the human body as determined by current research and biotransformer analysis. Zinc gluconate passes through the liver and is then excreted from the body mainly through the kidney.

## Proteins
Solute carrier organic anion transporter family member 1B1 (SLCO1B1, Q9Y6L6)

## Compounds and other labels in the diagram
Liver

## References
PMID 29126136, PMID 10358072, PMID 10601278, PMID 10644574

Pathway: Zinc gluconate Drug Metabolism (SMP0130547, PW132215)